Oxaliplatin (part 8 of 10)
Rattus norvegicus, Comparative Toxicogenomics Database, MeSH D000077150

- [Oxaliplatin co-treated with Topotecan] results in decreased expression of RACGAP1 mRNA (PMID 25729387)
- [Oxaliplatin co-treated with Topotecan] results in decreased expression of RAD1 mRNA (PMID 25729387)
- [Oxaliplatin co-treated with Topotecan] results in decreased expression of RAD18 mRNA (PMID 25729387)
- [Oxaliplatin co-treated with Topotecan] results in decreased expression of RAD21 mRNA (PMID 25729387)
- [Oxaliplatin co-treated with Topotecan] results in decreased expression of RAD23A mRNA (PMID 25729387)
- [Oxaliplatin co-treated with Topotecan] results in decreased expression of RAD23B mRNA (PMID 25729387)
- [Oxaliplatin co-treated with Topotecan] results in decreased expression of RAD51 mRNA (PMID 25729387)
- [Oxaliplatin co-treated with Topotecan] results in decreased expression of RAD51AP1 mRNA (PMID 25729387)
- [Oxaliplatin co-treated with Topotecan] results in decreased expression of RAD51C mRNA (PMID 25729387)
- [Oxaliplatin co-treated with Topotecan] results in decreased expression of RAD52 mRNA (PMID 25729387)
- [Oxaliplatin co-treated with Topotecan] results in decreased expression of RAD54L mRNA (PMID 25729387)
- RAF1 protein affects the reaction [Oxaliplatin results in increased expression of SCN8A mRNA] (PMID 37453670)
- RAF1 protein affects the reaction [Oxaliplatin results in increased expression of SCN8A protein] (PMID 37453670)
- [Oxaliplatin co-treated with Topotecan] results in increased expression of RAI14 mRNA (PMID 25729387)
- [Oxaliplatin co-treated with Topotecan] results in decreased expression of RALGAPA1 mRNA (PMID 25729387)
- [Oxaliplatin co-treated with Topotecan] results in decreased expression of RALGAPB mRNA (PMID 25729387)
- [Oxaliplatin co-treated with Topotecan] results in decreased expression of RALGPS2 mRNA (PMID 25729387)
- [Oxaliplatin co-treated with Topotecan] results in increased expression of RAMP2 mRNA (PMID 25729387)
- [Oxaliplatin co-treated with Topotecan] results in increased expression of RAMP3 mRNA (PMID 25729387)
- [Oxaliplatin co-treated with Topotecan] results in increased expression of RAP1GAP2 mRNA (PMID 25729387)
- [Oxaliplatin co-treated with Topotecan] results in decreased expression of RAP1GDS1 mRNA (PMID 25729387)
- [Oxaliplatin co-treated with Topotecan] results in decreased expression of RAPGEF2 mRNA (PMID 25729387)
- [Oxaliplatin co-treated with Topotecan] results in decreased expression of RAPGEF5 mRNA (PMID 25729387)
- [Oxaliplatin co-treated with Topotecan] results in increased expression of RAPH1 mRNA (PMID 25729387)
- [Oxaliplatin co-treated with Topotecan] results in increased expression of RARRES2 mRNA (PMID 25729387)
- [Oxaliplatin co-treated with Topotecan] results in decreased expression of RARS2 mRNA (PMID 25729387)
- [Oxaliplatin co-treated with Topotecan] results in decreased expression of RASA1 mRNA (PMID 25729387)
- [Oxaliplatin co-treated with Topotecan] results in increased expression of RASA4 mRNA (PMID 25729387)
- [Oxaliplatin co-treated with Topotecan] results in increased expression of RASD1 mRNA (PMID 25729387)
- [Oxaliplatin co-treated with Topotecan] results in increased expression of RASGRP3 mRNA (PMID 25729387)
- [Oxaliplatin co-treated with Topotecan] results in increased expression of RASL11B mRNA (PMID 25729387)
- [Oxaliplatin co-treated with Topotecan] results in decreased expression of RASSF6 mRNA (PMID 25729387)
- [Oxaliplatin co-treated with Topotecan] results in decreased expression of RBBP8 mRNA (PMID 25729387)
- [Oxaliplatin co-treated with Topotecan] results in increased expression of RBFOX2 mRNA (PMID 25729387)
- [Oxaliplatin co-treated with Topotecan] results in decreased expression of RBIS mRNA (PMID 25729387)
- [Oxaliplatin co-treated with Topotecan] results in decreased expression of RBL1 mRNA (PMID 25729387)
- [Oxaliplatin co-treated with Topotecan] results in increased expression of RBM11 mRNA (PMID 25729387)
- [Oxaliplatin co-treated with Topotecan] results in decreased expression of RBM43 mRNA (PMID 25729387)
- [Oxaliplatin co-treated with Topotecan] results in decreased expression of RBM47 mRNA (PMID 25729387)
- [Oxaliplatin co-treated with Topotecan] results in decreased expression of RBM6 mRNA (PMID 25729387)
- [Oxaliplatin co-treated with Topotecan] results in decreased expression of RBMS1 mRNA (PMID 25729387)
- [Oxaliplatin co-treated with Topotecan] results in increased expression of RBMS3 mRNA (PMID 25729387)
- [Oxaliplatin co-treated with Topotecan] results in decreased expression of RBMXL1 mRNA (PMID 25729387)
- [Oxaliplatin co-treated with Topotecan] results in increased expression of RBP4 mRNA (PMID 25729387)
- [Oxaliplatin co-treated with Topotecan] results in decreased expression of RBPJ mRNA (PMID 25729387)
- [Oxaliplatin co-treated with Topotecan] results in increased expression of RBPMS mRNA (PMID 25729387)
- [Oxaliplatin co-treated with Topotecan] results in increased expression of RCAN1 mRNA (PMID 25729387)
- [Oxaliplatin co-treated with Topotecan] results in decreased expression of RCC2 mRNA (PMID 25729387)
- [Oxaliplatin co-treated with Topotecan] results in decreased expression of RCHY1 mRNA (PMID 25729387)
- [Oxaliplatin co-treated with Topotecan] results in increased expression of RCN3 mRNA (PMID 25729387)
- [Oxaliplatin co-treated with Topotecan] results in decreased expression of RCSD1 mRNA (PMID 25729387)
- [Oxaliplatin co-treated with Topotecan] results in decreased expression of RDH10 mRNA (PMID 25729387)
- [Oxaliplatin co-treated with Topotecan] results in decreased expression of RDX mRNA (PMID 25729387)
- [Oxaliplatin co-treated with Topotecan] results in increased expression of RECK mRNA (PMID 25729387)
- [Oxaliplatin co-treated with Topotecan] results in increased expression of REEP2 mRNA (PMID 25729387)
- [Oxaliplatin co-treated with Topotecan] results in decreased expression of REEP6 mRNA (PMID 25729387)
- Emodin inhibits the reaction [Oxaliplatin results in increased expression of RELA protein] (PMID 36184831)
- [Oxaliplatin co-treated with Topotecan] results in decreased expression of RELCH mRNA (PMID 25729387)
- [Oxaliplatin co-treated with Topotecan] results in decreased expression of RELN mRNA (PMID 25729387)
- [Oxaliplatin co-treated with Topotecan] results in decreased expression of RERE mRNA (PMID 25729387)
- [Oxaliplatin co-treated with Topotecan] results in increased expression of RET mRNA (PMID 25729387)
- [Oxaliplatin co-treated with Topotecan] results in increased expression of RETREG1 mRNA (PMID 25729387)
- [Oxaliplatin co-treated with Topotecan] results in decreased expression of RETREG3 mRNA (PMID 25729387)
- [Oxaliplatin co-treated with Topotecan] results in decreased expression of REV3L mRNA (PMID 25729387)
- [Oxaliplatin co-treated with Topotecan] results in decreased expression of REXO4 mRNA (PMID 25729387)
- [Oxaliplatin co-treated with Topotecan] results in decreased expression of RFC2 mRNA (PMID 25729387)
- [Oxaliplatin co-treated with Topotecan] results in decreased expression of RFC3 mRNA (PMID 25729387)
- [Oxaliplatin co-treated with Topotecan] results in decreased expression of RFC4 mRNA (PMID 25729387)
- [Oxaliplatin co-treated with Topotecan] results in decreased expression of RFC5 mRNA (PMID 25729387)
- [Oxaliplatin co-treated with Topotecan] results in decreased expression of RFTN1 mRNA (PMID 25729387)
- [Oxaliplatin co-treated with Topotecan] results in decreased expression of RFWD3 mRNA (PMID 25729387)
- [Oxaliplatin co-treated with Topotecan] results in decreased expression of RFX7 mRNA (PMID 25729387)
- [Oxaliplatin co-treated with Topotecan] results in decreased expression of RGCC mRNA (PMID 25729387)
- [Oxaliplatin co-treated with Topotecan] results in increased expression of RGD1309362 mRNA (PMID 25729387)
- [Oxaliplatin co-treated with Topotecan] results in increased expression of RGD1311300 mRNA (PMID 25729387)
- [Oxaliplatin co-treated with Topotecan] results in increased expression of RGL1 mRNA (PMID 25729387)
- [Oxaliplatin co-treated with Topotecan] results in increased expression of RGS1 mRNA (PMID 25729387)
- [Oxaliplatin co-treated with Topotecan] results in decreased expression of RGS12 mRNA (PMID 25729387)
- [Oxaliplatin co-treated with Topotecan] results in increased expression of RGS5 mRNA (PMID 25729387)
- [Oxaliplatin co-treated with Topotecan] results in decreased expression of RHAG mRNA (PMID 25729387)
- [Topotecan co-treated with Oxaliplatin] results in decreased expression of RHAG mRNA (PMID 25729387)
- [Oxaliplatin co-treated with Topotecan] results in decreased expression of RHBDD1 mRNA (PMID 25729387)
- [Oxaliplatin co-treated with Topotecan] results in decreased expression of RHD mRNA (PMID 25729387)
- [Oxaliplatin co-treated with Topotecan] results in decreased expression of RHNO1 mRNA (PMID 25729387)
- [Oxaliplatin co-treated with Topotecan] results in increased expression of RHOB mRNA (PMID 25729387)
- [Oxaliplatin co-treated with Topotecan] results in decreased expression of RHOBTB1 mRNA (PMID 25729387)
- [Oxaliplatin co-treated with Topotecan] results in increased expression of RHOBTB3 mRNA (PMID 25729387)
- [Oxaliplatin co-treated with Topotecan] results in increased expression of RHOC mRNA (PMID 25729387)
- [Oxaliplatin co-treated with Topotecan] results in increased expression of RHOJ mRNA (PMID 25729387)
- [Oxaliplatin co-treated with Topotecan] results in decreased expression of RIF1 mRNA (PMID 25729387)
- [Oxaliplatin co-treated with Topotecan] results in increased expression of RIGI mRNA (PMID 25729387)
- [Oxaliplatin co-treated with Topotecan] results in increased expression of RILPL1 mRNA (PMID 25729387)
- [Oxaliplatin co-treated with Topotecan] results in increased expression of RIN2 mRNA (PMID 25729387)
- [Oxaliplatin co-treated with Topotecan] results in decreased expression of RIN3 mRNA (PMID 25729387)
- [Oxaliplatin co-treated with Topotecan] results in decreased expression of RIPOR2 mRNA (PMID 25729387)
- [Oxaliplatin co-treated with Topotecan] results in decreased expression of RMDN3 mRNA (PMID 25729387)
- [Oxaliplatin co-treated with Topotecan] results in decreased expression of RMND5A mRNA (PMID 25729387)
- [Oxaliplatin co-treated with Topotecan] results in decreased expression of RNASE2 mRNA (PMID 25729387)
- [Oxaliplatin co-treated with Topotecan] results in decreased expression of RNASEH2A mRNA (PMID 25729387)
- [Oxaliplatin co-treated with Topotecan] results in decreased expression of RNASEH2B mRNA (PMID 25729387)
- [Oxaliplatin co-treated with Topotecan] results in increased expression of RND1 mRNA (PMID 25729387)
- [Oxaliplatin co-treated with Topotecan] results in increased expression of RND3 mRNA (PMID 25729387)
- [Oxaliplatin co-treated with Topotecan] results in decreased expression of RNF111 mRNA (PMID 25729387)
- [Oxaliplatin co-treated with Topotecan] results in increased expression of RNF114 mRNA (PMID 25729387)
- [Oxaliplatin co-treated with Topotecan] results in decreased expression of RNF123 mRNA (PMID 25729387)
- [Oxaliplatin co-treated with Topotecan] results in decreased expression of RNF168 mRNA (PMID 25729387)
- [Oxaliplatin co-treated with Topotecan] results in decreased expression of RNF187 mRNA (PMID 25729387)
- [Oxaliplatin co-treated with Topotecan] results in decreased expression of RNF19A mRNA (PMID 25729387)
- [Oxaliplatin co-treated with Topotecan] results in increased expression of RNF213 mRNA (PMID 25729387)
- [Oxaliplatin co-treated with Topotecan] results in increased expression of RNF227 mRNA (PMID 25729387)
- [Oxaliplatin co-treated with Topotecan] results in decreased expression of RNGTT mRNA (PMID 25729387)
- [Oxaliplatin co-treated with Topotecan] results in decreased expression of RNPS1 mRNA (PMID 25729387)
- [Oxaliplatin co-treated with Topotecan] results in decreased expression of RPA2 mRNA (PMID 25729387)
- [Oxaliplatin co-treated with Topotecan] results in decreased expression of RPA3 mRNA (PMID 25729387)
- [Oxaliplatin co-treated with Topotecan] results in decreased expression of RPAP2 mRNA (PMID 25729387)
- [Oxaliplatin co-treated with Topotecan] results in decreased expression of RPF2 mRNA (PMID 25729387)
- [Oxaliplatin co-treated with Topotecan] results in increased expression of RPL39L mRNA (PMID 25729387)
- [Topotecan co-treated with Oxaliplatin] results in increased expression of RPL39L mRNA (PMID 25729387)
- [Oxaliplatin co-treated with Topotecan] results in decreased expression of RPL3L mRNA (PMID 25729387)
- [Oxaliplatin co-treated with Topotecan] results in decreased expression of RPP30 mRNA (PMID 25729387)
- [Oxaliplatin co-treated with Topotecan] results in decreased expression of RPS6KA5 mRNA (PMID 25729387)
- [Oxaliplatin co-treated with Topotecan] results in decreased expression of RRAD mRNA (PMID 25729387)
- [Oxaliplatin co-treated with Topotecan] results in increased expression of RRAS2 mRNA (PMID 25729387)
- [Oxaliplatin co-treated with Topotecan] results in decreased expression of RREB1 mRNA (PMID 25729387)
- [Oxaliplatin co-treated with Topotecan] results in decreased expression of RRM1 mRNA (PMID 25729387)
- [Oxaliplatin co-treated with Topotecan] results in decreased expression of RRM2 mRNA (PMID 25729387)
- [Oxaliplatin co-treated with Topotecan] results in decreased expression of RSBN1 mRNA (PMID 25729387)
- [Oxaliplatin co-treated with Topotecan] results in decreased expression of RSF1 mRNA (PMID 25729387)
- [Oxaliplatin co-treated with Topotecan] results in decreased expression of RSRC1 mRNA (PMID 25729387)
- [Oxaliplatin co-treated with Topotecan] results in increased expression of RT1-BA mRNA (PMID 25729387)
- [Oxaliplatin co-treated with Topotecan] results in increased expression of RT1-CE12 mRNA (PMID 25729387)
- [Oxaliplatin co-treated with Topotecan] results in increased expression of RT1-CE5 mRNA (PMID 25729387)
- [Oxaliplatin co-treated with Topotecan] results in increased expression of RT1-DA mRNA (PMID 25729387)
- [Oxaliplatin co-treated with Topotecan] results in increased expression of RT1-DB1 mRNA (PMID 25729387)
- [Oxaliplatin co-treated with Topotecan] results in increased expression of RT1-EC2 mRNA (PMID 25729387)
- [Oxaliplatin co-treated with Topotecan] results in increased expression of RT1-N3 mRNA (PMID 25729387)
- [Oxaliplatin co-treated with Topotecan] results in increased expression of RT1-S3 mRNA (PMID 25729387)
- [Oxaliplatin co-treated with Topotecan] results in increased expression of RTP4 mRNA (PMID 25729387)
- [Oxaliplatin co-treated with Topotecan] results in decreased expression of RUNX1 mRNA (PMID 25729387)
- [Oxaliplatin co-treated with Topotecan] results in decreased expression of RUVBL1 mRNA (PMID 25729387)
- [Oxaliplatin co-treated with Topotecan] results in decreased expression of RYK mRNA (PMID 25729387)
- [Oxaliplatin co-treated with Topotecan] results in increased expression of S100A13 mRNA (PMID 25729387)
- [Oxaliplatin co-treated with Topotecan] results in increased expression of S100A16 mRNA (PMID 25729387)
- [Oxaliplatin co-treated with Topotecan] results in increased expression of S1PR1 mRNA (PMID 25729387)
- [Oxaliplatin co-treated with Topotecan] results in increased expression of S1PR3 mRNA (PMID 25729387)
- [Oxaliplatin co-treated with Topotecan] results in increased expression of SAMD9 mRNA (PMID 25729387)
- [Oxaliplatin co-treated with Topotecan] results in increased expression of SAMSN1 mRNA (PMID 25729387)
- [Oxaliplatin co-treated with Topotecan] results in decreased expression of SAPCD2 mRNA (PMID 25729387)
- [Oxaliplatin co-treated with Topotecan] results in increased expression of SAT1 mRNA (PMID 25729387)
- [Oxaliplatin co-treated with Topotecan] results in decreased expression of SATB1 mRNA (PMID 25729387)
- [Oxaliplatin co-treated with Topotecan] results in decreased expression of SCAF11 mRNA (PMID 25729387)
- [Oxaliplatin co-treated with Topotecan] results in decreased expression of SCAF8 mRNA (PMID 25729387)
- [Oxaliplatin co-treated with Topotecan] results in decreased expression of SCARB1 mRNA (PMID 25729387)
- [Oxaliplatin co-treated with Topotecan] results in increased expression of SCARB2 mRNA (PMID 25729387)
- [Oxaliplatin co-treated with Topotecan] results in decreased expression of SCFD1 mRNA (PMID 25729387)
- [Oxaliplatin co-treated with Topotecan] results in decreased expression of SCLT1 mRNA (PMID 25729387)
- [Oxaliplatin co-treated with Topotecan] results in increased expression of SCN7A mRNA (PMID 25729387)
- U 0126 inhibits the reaction [Oxaliplatin results in increased expression of SCN8A mRNA] (PMID 37453670)
- U 0126 inhibits the reaction [Oxaliplatin results in increased expression of SCN8A protein] (PMID 37453670)
- [Oxaliplatin co-treated with Topotecan] results in decreased expression of SCOC mRNA (PMID 25729387)
- [Oxaliplatin co-treated with Topotecan] results in increased expression of SDC1 mRNA (PMID 25729387)
- [Oxaliplatin co-treated with Topotecan] results in increased expression of SDC2 mRNA (PMID 25729387)
- [Oxaliplatin co-treated with Topotecan] results in increased expression of SDC4 mRNA (PMID 25729387)
- [Oxaliplatin co-treated with Topotecan] results in decreased expression of SEC14L2 mRNA (PMID 25729387)
- [Oxaliplatin co-treated with Topotecan] results in decreased expression of SEC24B mRNA (PMID 25729387)
- [Oxaliplatin co-treated with Topotecan] results in decreased expression of SEC24D mRNA (PMID 25729387)
- [Oxaliplatin co-treated with Topotecan] results in decreased expression of SELENBP1 mRNA (PMID 25729387)
- [Oxaliplatin co-treated with Topotecan] results in decreased expression of SELENOI mRNA (PMID 25729387)
- [Oxaliplatin co-treated with Topotecan] results in increased expression of SELENOM mRNA (PMID 25729387)
- [Oxaliplatin co-treated with Topotecan] results in increased expression of SELENOW mRNA (PMID 25729387)
- [Oxaliplatin co-treated with Topotecan] results in decreased expression of SEMA4B mRNA (PMID 25729387)
- [Oxaliplatin co-treated with Topotecan] results in increased expression of SEMA4F mRNA (PMID 25729387)
- [Oxaliplatin co-treated with Topotecan] results in increased expression of SEMA6D mRNA (PMID 25729387)
- [Oxaliplatin co-treated with Topotecan] results in decreased expression of SENP5 mRNA (PMID 25729387)
- [Oxaliplatin co-treated with Topotecan] results in decreased expression of SENP6 mRNA (PMID 25729387)
- [Oxaliplatin co-treated with Topotecan] results in decreased expression of SENP7 mRNA (PMID 25729387)
- [Oxaliplatin co-treated with Topotecan] results in decreased expression of SEPHS1 mRNA (PMID 25729387)
- [Oxaliplatin co-treated with Topotecan] results in increased expression of SEPTIN4 mRNA (PMID 25729387)
- [Oxaliplatin co-treated with Topotecan] results in decreased expression of SEPTIN8 mRNA (PMID 25729387)
- [Oxaliplatin co-treated with Topotecan] results in decreased expression of SERGEF mRNA (PMID 25729387)
- [Oxaliplatin co-treated with Topotecan] results in decreased expression of SERINC5 mRNA (PMID 25729387)
- [Oxaliplatin co-treated with Topotecan] results in increased expression of SERPINB11 mRNA (PMID 25729387)
- [Oxaliplatin co-treated with Topotecan] results in increased expression of SERPINB1A mRNA (PMID 25729387)
- [Oxaliplatin co-treated with Topotecan] results in increased expression of SERPINB2 mRNA (PMID 25729387)
- [Oxaliplatin co-treated with Topotecan] results in increased expression of SERPINB6 mRNA (PMID 25729387)
- [Oxaliplatin co-treated with Topotecan] results in increased expression of SERPINB6B mRNA (PMID 25729387)
- [Oxaliplatin co-treated with Topotecan] results in increased expression of SERPINB9 mRNA (PMID 25729387)
- [Oxaliplatin co-treated with Topotecan] results in increased expression of SERPINE1 mRNA (PMID 25729387)
- [Oxaliplatin co-treated with Topotecan] results in increased expression of SERPINF1 mRNA (PMID 25729387)
- [Oxaliplatin co-treated with Topotecan] results in increased expression of SERPING1 mRNA (PMID 25729387)
- [Oxaliplatin co-treated with Topotecan] results in increased expression of SERPINH1 mRNA (PMID 25729387)
- [Oxaliplatin co-treated with Topotecan] results in increased expression of SERPINI1 mRNA (PMID 25729387)
- [Oxaliplatin co-treated with Topotecan] results in increased expression of SERTAD1 mRNA (PMID 25729387)
- [Oxaliplatin co-treated with Topotecan] results in increased expression of SESN2 mRNA (PMID 25729387)
- [Oxaliplatin co-treated with Topotecan] results in decreased expression of SETD2 mRNA (PMID 25729387)
- [Oxaliplatin co-treated with Topotecan] results in increased expression of SFRP1 mRNA (PMID 25729387)
- [Oxaliplatin co-treated with Topotecan] results in decreased expression of SFRP4 mRNA (PMID 25729387)
- [Oxaliplatin co-treated with Topotecan] results in increased expression of SGCE mRNA (PMID 25729387)
- [Oxaliplatin co-treated with Topotecan] results in decreased expression of SGMS1 mRNA (PMID 25729387)
- [Oxaliplatin co-treated with Topotecan] results in increased expression of SGPL1 mRNA (PMID 25729387)
- [Oxaliplatin co-treated with Topotecan] results in increased expression of SH2B2 mRNA (PMID 25729387)
- [Oxaliplatin co-treated with Topotecan] results in decreased expression of SH2D4A mRNA (PMID 25729387)
- [Oxaliplatin co-treated with Topotecan] results in increased expression of SH3BGRL2 mRNA (PMID 25729387)
- [Oxaliplatin co-treated with Topotecan] results in decreased expression of SH3BP5 mRNA (PMID 25729387)
- [Oxaliplatin co-treated with Topotecan] results in decreased expression of SH3TC2 mRNA (PMID 25729387)
- [Oxaliplatin co-treated with Topotecan] results in decreased expression of SH3YL1 mRNA (PMID 25729387)
- [Oxaliplatin co-treated with Topotecan] results in increased expression of SHISA5 mRNA (PMID 25729387)
- [Oxaliplatin co-treated with Topotecan] results in increased expression of SHOX2 mRNA (PMID 25729387)
- [Oxaliplatin co-treated with Topotecan] results in increased expression of SHPK mRNA (PMID 25729387)
- [Oxaliplatin co-treated with Topotecan] results in decreased expression of SHQ1 mRNA (PMID 25729387)
- [Oxaliplatin co-treated with Topotecan] results in increased expression of SIGLEC5 mRNA (PMID 25729387)
- [Oxaliplatin co-treated with Topotecan] results in decreased expression of SIK2 mRNA (PMID 25729387)
- [Oxaliplatin co-treated with Topotecan] results in decreased expression of SIN3A mRNA (PMID 25729387)
- [Oxaliplatin co-treated with Topotecan] results in increased expression of SIPA1L2 mRNA (PMID 25729387)
- [Oxaliplatin co-treated with Topotecan] results in decreased expression of SIVA1 mRNA (PMID 25729387)
- [Oxaliplatin co-treated with Topotecan] results in increased expression of SIX1 mRNA (PMID 25729387)
- [Oxaliplatin co-treated with Topotecan] results in decreased expression of SKA1 mRNA (PMID 25729387)
- [Oxaliplatin co-treated with Topotecan] results in decreased expression of SKA2 mRNA (PMID 25729387)
- [Oxaliplatin co-treated with Topotecan] results in decreased expression of SKA3 mRNA (PMID 25729387)
- [Oxaliplatin co-treated with Topotecan] results in increased expression of SKAP1 mRNA (PMID 25729387)
- [Oxaliplatin co-treated with Topotecan] results in decreased expression of SKIC3 mRNA (PMID 25729387)
- [Oxaliplatin co-treated with Topotecan] results in decreased expression of SKP2 mRNA (PMID 25729387)
- [Oxaliplatin co-treated with Topotecan] results in increased expression of SLAMF9 mRNA (PMID 25729387)
- [Oxaliplatin co-treated with Topotecan] results in decreased expression of SLBP mRNA (PMID 25729387)
- [Oxaliplatin co-treated with Topotecan] results in decreased expression of SLC10A7 mRNA (PMID 25729387)
- [Oxaliplatin co-treated with Topotecan] results in decreased expression of SLC11A2 mRNA (PMID 25729387)
- [Oxaliplatin co-treated with Topotecan] results in decreased expression of SLC12A6 mRNA (PMID 25729387)
- [Oxaliplatin co-treated with Topotecan] results in increased expression of SLC12A7 mRNA (PMID 25729387)
- [Oxaliplatin co-treated with Topotecan] results in decreased expression of SLC14A1 mRNA (PMID 25729387)
- [Oxaliplatin co-treated with Topotecan] results in increased expression of SLC15A3 mRNA (PMID 25729387)
- [Oxaliplatin co-treated with Topotecan] results in decreased expression of SLC16A1 mRNA (PMID 25729387)
- [Oxaliplatin co-treated with Topotecan] results in decreased expression of SLC16A10 mRNA (PMID 25729387)
- [Oxaliplatin co-treated with Topotecan] results in increased expression of SLC16A3 mRNA (PMID 25729387)
- [Oxaliplatin co-treated with Topotecan] results in increased expression of SLC18A2 mRNA (PMID 25729387)
- [Oxaliplatin co-treated with Topotecan] results in increased expression of SLC19A2 mRNA (PMID 25729387)
- [Oxaliplatin co-treated with Topotecan] results in increased expression of SLC1A3 mRNA (PMID 25729387)
- [Oxaliplatin co-treated with Topotecan] results in decreased expression of SLC20A1 mRNA (PMID 25729387)
- [Oxaliplatin co-treated with Topotecan] results in increased expression of SLC22A18 mRNA (PMID 25729387)
- [Oxaliplatin co-treated with Topotecan] results in decreased expression of SLC22A23 mRNA (PMID 25729387)
- [Oxaliplatin co-treated with Topotecan] results in decreased expression of SLC22A4 mRNA (PMID 25729387)
- [Oxaliplatin co-treated with Topotecan] results in increased expression of SLC24A3 mRNA (PMID 25729387)
- [Oxaliplatin co-treated with Topotecan] results in decreased expression of SLC25A13 mRNA (PMID 25729387)
- [Oxaliplatin co-treated with Topotecan] results in decreased expression of SLC25A21 mRNA (PMID 25729387)
- [Oxaliplatin co-treated with Topotecan] results in decreased expression of SLC25A37 mRNA (PMID 25729387)
- [Oxaliplatin co-treated with Topotecan] results in decreased expression of SLC25A38 mRNA (PMID 25729387)
- [Oxaliplatin co-treated with Topotecan] results in decreased expression of SLC25A46 mRNA (PMID 25729387)
- [Oxaliplatin co-treated with Topotecan] results in decreased expression of SLC25A52 mRNA (PMID 25729387)
- [Oxaliplatin co-treated with Topotecan] results in increased expression of SLC27A3 mRNA (PMID 25729387)
- [Oxaliplatin co-treated with Topotecan] results in increased expression of SLC28A2 mRNA (PMID 25729387)
- [Oxaliplatin co-treated with Topotecan] results in increased expression of SLC29A1 mRNA (PMID 25729387)
- [Oxaliplatin co-treated with Topotecan] results in increased expression of SLC2A3 mRNA (PMID 25729387)
- [Oxaliplatin co-treated with Topotecan] results in increased expression of SLC2A6 mRNA (PMID 25729387)
- [Oxaliplatin co-treated with Topotecan] results in increased expression of SLC30A1 mRNA (PMID 25729387)
- [Oxaliplatin co-treated with Topotecan] results in decreased expression of SLC30A9 mRNA (PMID 25729387)
- copper histidine inhibits the reaction [SLC31A1 protein results in increased import of Oxaliplatin] (PMID 23556474)
- Copper inhibits the reaction [SLC31A1 protein results in increased import of Oxaliplatin] (PMID 23123662)
- SLC31A1 protein results in increased import of Oxaliplatin (PMID 23123662)
- [Oxaliplatin co-treated with Topotecan] results in decreased expression of SLC35D1 mRNA (PMID 25729387)
- [Oxaliplatin co-treated with Topotecan] results in increased expression of SLC37A2 mRNA (PMID 25729387)
- [Oxaliplatin co-treated with Topotecan] results in decreased expression of SLC38A5 mRNA (PMID 25729387)
- [Oxaliplatin co-treated with Topotecan] results in increased expression of SLC39A1 mRNA (PMID 25729387)
- [Oxaliplatin co-treated with Topotecan] results in increased expression of SLC39A14 mRNA (PMID 25729387)
- [Oxaliplatin co-treated with Topotecan] results in decreased expression of SLC43A1 mRNA (PMID 25729387)
- [Topotecan co-treated with Oxaliplatin] results in decreased expression of SLC43A1 mRNA (PMID 25729387)
- [Oxaliplatin co-treated with Topotecan] results in decreased expression of SLC44A1 mRNA (PMID 25729387)
- [Oxaliplatin co-treated with Topotecan] results in decreased expression of SLC46A3 mRNA (PMID 25729387)
- [Oxaliplatin co-treated with Topotecan] results in decreased expression of SLC49A4 mRNA (PMID 25729387)
- [Oxaliplatin co-treated with Topotecan] results in decreased expression of SLC4A1 mRNA (PMID 25729387)
- [Oxaliplatin co-treated with Topotecan] results in increased expression of SLC5A3 mRNA (PMID 25729387)
- [Oxaliplatin co-treated with Topotecan] results in decreased expression of SLC6A20 mRNA (PMID 25729387)
- [Oxaliplatin co-treated with Topotecan] results in increased expression of SLC6A4 mRNA (PMID 25729387)
- [Oxaliplatin co-treated with Topotecan] results in increased expression of SLC6A6 mRNA (PMID 25729387)
- [Oxaliplatin co-treated with Topotecan] results in decreased expression of SLC6A9 mRNA (PMID 25729387)
- [Oxaliplatin co-treated with Topotecan] results in decreased expression of SLC7A1 mRNA (PMID 25729387)
- [Oxaliplatin co-treated with Topotecan] results in decreased expression of SLC7A5 mRNA (PMID 25729387)
